# Ptges, prostaglandin E synthase (Mus musculus)

Lipid-related gene in the LIPID MAPS Proteome Database (LMP003520). Gene ID 64292. UniProt Q8BNP8.

Synonyms: 2410099E23Rik; D2Ertd369e; Pges; mPGES; mPGES-1
Map Location: 2 B 2 21.75 cM
GO function: prostaglandin-D synthase activity (TAS)
GO process: negative regulation of cell proliferation (IGI); prostaglandin metabolic process (IDA)
GO component: cytoplasm (IDA); nuclear envelope lumen (IDA)
Domains: Membrane associated eicosanoid/glutathione metabolism-like domain; Membrane-associated, eicosanoid/glutathione metabolism (MAPEG) protein